Drug: Velneperit (USAN/INN)
KEGG drug D08026

Properties:
* Formula: C17H24F3N3O3S
* Exact mass: 407.1490
* Mol weight: 407.45

Efficacy:
* Antiobesity

Targets:
* NPY5R

Pathways of the targets:
* Neuroactive ligand-receptor interaction (hsa04080)

Classification:
* Target-based classification of drugs > G Protein-coupled receptors > Rhodopsin family > Neuropeptide Y > NPY5R

Comment:
* Treatment of clinical obesity

Cross-references:
* CAS: 342577-38-2
* PubChem: 96024719
* ChEBI: 177547
* LigandBox: D08026
